Network: TLX1 rearrangement to transcriptional repression
KEGG network element N00144, Homo sapiens
Type: Variant

Definition:
TLX1* =| BCL11B

Steps:
1) TLX1* represses expression of BCL11B.

Variants:
  3195v1 (TLX1*)  TLX1 rearrangemnet

Genes:
  TLX1; T-cell leukemia homeobox 1 (GeneID 3195)
  BCL11B; B-cell CLL/lymphoma 11B (GeneID 64919)

Network maps:
  Transcription (cancer) (nt06240)

Diseases:
  T-cell acute lymphoblastic leukemia (H00002)

References:
  De Keersmaecker K and Ferrando AA. TLX1-induced T-cell acute lymphoblastic leukemia. Clin Cancer Res 17:6381-6 (2011) doi:10.1158/1078-0432.CCR-10-3037
  Hoang T and Hoang T. The T-ALL paradox in cancer. Nat Med 16:1185-6 (2010) doi:10.1038/nm1110-1185
  De Keersmaecker K et al. The TLX1 oncogene drives aneuploidy in T cell transformation. Nat Med 16:1321-7 (2010) doi:10.1038/nm.2246
  Ha VL et al. The T-ALL related gene BCL11B regulates the initial stages of human T-cell differentiation. Leukemia 31:2503-2514 (2017) doi:10.1038/leu.2017.70
